Recon3D flux-consistent model: Chondroitin sulfate degradation
Organism: Homo sapiens
44 reactions and 10 genes.

1. Chondroitin Sulfate A Proteoglycan Protease, Lysosomal (Endosome) (CSAPASEly)
   Water + Chondroitin Sulfate A (GalNac4S-Glca) Proteoglycan -> Protein-Linked Serine Residue (Glycosaminoglycan Attachment Site) + Chondroitin Sulfate A (GalNac4S-Glca), Free Chain  (lysosome)
   Evidence: PMID 8993162
   Note: Note that this reaction occurs in the endosome during endocytosis, but has been compartmentalized as lysosomal. NCD

2. Beta-N-Acetylhexosaminidase A, Lysosomal (NACHEXA1ly), EC 3.2.1.52
   2 Water + Chondroitin Sulfate A (GalNac4S-Glca), Free Chain -> Proton + N-Acetyl-D-Galactosamine + Sulfate + Chondroitin Sulfate A (GalNac4S-Glca), Degradation Product 2  (lysosome)
   Genes: HEXA or (HEXA and HEXB)
   Evidence: PMID 10336991, 11707436, 12706724, 8993162
   Note: Note that this reaction is specific to beta-N-acetylhexosaminidase A and cannot be catalyzed by beta-N-acetylhexosaminidase B (or presumably beta-N-acetylhexosaminidase S). This is also a lumped reaction, representing the cleavage of GalNAc4S or GalNAc6S and N-acetylgalactosamine 4-sulfatase or 6-sulfatase. NCD

3. Beta-Glucuronidase, Lysosomal (GLCAASE4ly), EC 3.2.1.31
   Water + Chondroitin Sulfate A (GalNac4S-Glca), Degradation Product 2 -> D-Glucuronate + Chondroitin Sulfate A (GalNac4S-Glca), Degradation Product 3  (lysosome)
   Genes: GUSB
   Evidence: PMID 3468507, 3924735, 3987656

4. N-Acetylgalactosamine-4-Sulfatase, Lysosomal (S4TASE2ly), EC 3.1.6.12
   Water + Chondroitin Sulfate A (GalNac4S-Glca), Degradation Product 3 <-> Proton + Sulfate + Chondroitin Sulfate A (GalNac4S-Glca), Degradation Product 4  (lysosome)
   Genes: ARSB or ARSB
   Evidence: PMID 1968043, 2303452

5. Beta-N-Acetylhexosaminidase, Lysosomal (NACHEX2ly), EC 3.2.1.52
   Water + Chondroitin Sulfate A (GalNac4S-Glca), Degradation Product 4 -> N-Acetyl-D-Galactosamine + Chondroitin Sulfate A (GalNac4S-Glca), Degradation Product 5  (lysosome)
   Genes: (HEXA and HEXB) or HEXA or HEXB
   Evidence: PMID 10336991, 11707436, 12706724, 8993162

6. Degradation of Proteoglycan Linkage Region, Lysosomal (LINKDEG2ly)
   4 Water + Chondroitin Sulfate A (GalNac4S-Glca), Degradation Product 5 -> Proton + Sulfate + 2 D-Galactose + D-Glucuronate + Aldehydo-D-Xylose  (lysosome)
   Evidence: PMID 8993162

7. N-Acetylgalactosamine-4-Sulfatase, Lysosomal (S4TASE1ly), EC 3.1.6.12
   Water + Chondroitin Sulfate A (GalNac4S-Glca), Free Chain <-> Proton + Sulfate + Chondroitin Sulfate A (GalNac4S-Glca), Degradation Product 1  (lysosome)
   Genes: ARSB or ARSB
   Evidence: PMID 1968043, 2303452

8. Beta-N-Acetylhexosaminidase, Lysosomal (NACHEX1ly), EC 3.2.1.52
   Water + Chondroitin Sulfate A (GalNac4S-Glca), Degradation Product 1 -> N-Acetyl-D-Galactosamine + Chondroitin Sulfate A (GalNac4S-Glca), Degradation Product 2  (lysosome)
   Genes: (HEXA and HEXB) or HEXA or HEXB
   Evidence: PMID 10336991, 11707436, 12706724, 8993162

9. N-Acetylgalactosamine-4-Sulfatase, Lysosomal (S4TASE3ly), EC 3.1.6.12
   Water + Chondroitin Sulfate B / Dermatan Sulfate (Idoa2S-GalNac4S), Free Chain <-> Proton + Sulfate + Chondroitin Sulfate B / Dermatan Sulfate (Idoa2S-GalNac4S), Degradation Product 1  (lysosome)
   Genes: ARSB or ARSB
   Evidence: PMID 1968043, 2303452

10. Beta-N-Acetylhexosaminidase, Lysosomal (NACHEX3ly), EC 3.2.1.52
   Water + Chondroitin Sulfate B / Dermatan Sulfate (Idoa2S-GalNac4S), Degradation Product 1 -> N-Acetyl-D-Galactosamine + Chondroitin Sulfate B / Dermatan Sulfate (Idoa2S-GalNac4S), Degradation Product 2  (lysosome)
   Genes: HEXA or (HEXA and HEXB)
   Evidence: PMID 10336991, 11707436, 12706724, 8993162

11. Iduronate-2-Sulfatase, Lysosomal (S2TASE3ly), EC 3.1.6.13
   Water + Chondroitin Sulfate B / Dermatan Sulfate (Idoa2S-GalNac4S), Degradation Product 2 -> Proton + Sulfate + Chondroitin Sulfate B / Dermatan Sulfate (Idoa2S-GalNac4S), Degradation Product 3  (lysosome)
   Genes: IDS or IDS
   Evidence: PMID 2122463, 8244397, 8530090, 8993162

12. Alpha-L-Iduronidase, Lysosomal (IDOAASE4ly), EC 3.2.1.76
   Water + Chondroitin Sulfate B / Dermatan Sulfate (Idoa2S-GalNac4S), Degradation Product 3 -> Chondroitin Sulfate A (GalNac4S-Glca), Degradation Product 3 + L-Iduronate  (lysosome)
   Genes: IDUA
   Evidence: PMID 1946389, 2470345

13. N-Acetylgalactosamine-4-Sulfatase, Lysosomal (S4TASE4ly), EC 3.1.6.12
   Water + Chondroitin Sulfate E (GalNac4,6Dis-Glca), Free Chain <-> Proton + Sulfate + Chondroitin Sulfate E (GalNac4,6Dis-Glca), Degradation Product 1  (lysosome)
   Genes: ARSB or ARSB
   Evidence: PMID 1968043, 2303452

14. N-Acetylgalactosamine-6-Sulfatase, Lysosomal (S6TASE8ly), EC 3.1.6.4
   Water + Chondroitin Sulfate E (GalNac4,6Dis-Glca), Degradation Product 1 <-> Proton + Sulfate + Chondroitin Sulfate E (GalNac4,6Dis-Glca), Degradation Product 2  (lysosome)
   Genes: CTSA and GLB1 and GALNS and NEU1
   Evidence: PMID 11550799, 1755850, 1794986, 1953646, 2111707, 3143362, 39554, 7213753, 7575473, 8985184, 9020182, 9054950

15. Beta-N-Acetylhexosaminidase, Lysosomal (NACHEX8ly), EC 3.2.1.52
   Water + Chondroitin Sulfate E (GalNac4,6Dis-Glca), Degradation Product 2 -> N-Acetyl-D-Galactosamine + Chondroitin Sulfate E (GalNac4,6Dis-Glca), Degradation Product 3  (lysosome)
   Genes: (HEXA and HEXB) or HEXA or HEXB
   Evidence: PMID 10336991, 11707436, 12706724, 8993162

16. Beta-Glucuronidase, Lysosomal (GLCAASE7ly), EC 3.2.1.31
   Water + Chondroitin Sulfate E (GalNac4,6Dis-Glca), Degradation Product 3 -> D-Glucuronate + Chondroitin Sulfate E (GalNac4,6Dis-Glca), Degradation Product 4  (lysosome)
   Genes: GUSB
   Evidence: PMID 3468507, 3924735, 3987656

17. Beta-N-Acetylhexosaminidase A, Lysosomal (NACHEXA8ly)
   3 Water + Chondroitin Sulfate E (GalNac4,6Dis-Glca), Degradation Product 4 -> 2 Proton + N-Acetyl-D-Galactosamine + 2 Sulfate + Chondroitin Sulfate E (GalNac4,6Dis-Glca), Degradation Product 7  (lysosome)
   Genes: HEXA or (HEXA and HEXB)
   Evidence: PMID 10336991, 11707436, 12706724, 8993162
   Note: Note that this reaction is specific to beta-N-acetylhexosaminidase A and cannot be catalyzed by beta-N-acetylhexosaminidase B (or presumably beta-N-acetylhexosaminidase S). This is also a lumped reaction, representing the cleavage of GalNAc4S or GalNAc6S and N-acetylgalactosamine 4-sulfatase or 6-sulfatase. NCD

18. Degradation of Proteoglycan Linkage Region, Lysosomal (LINKDEG4ly), EC 2.6.1.6
   5 Water + Chondroitin Sulfate E (GalNac4,6Dis-Glca), Degradation Product 7 -> 2 Proton + 2 Sulfate + 2 D-Galactose + D-Glucuronate + Aldehydo-D-Xylose  (lysosome)
   Evidence: PMID 8993162

19. N-Acetylgalactosamine-4-Sulfatase, Lysosomal (S4TASE5ly), EC 3.1.6.12
   Water + Chondroitin Sulfate E (GalNac4,6Dis-Glca), Degradation Product 4 <-> Proton + Sulfate + Chondroitin Sulfate E (GalNac4,6Dis-Glca), Degradation Product 5  (lysosome)
   Genes: ARSB or ARSB
   Evidence: PMID 1968043, 2303452

20. N-Acetylgalactosamine-6-Sulfatase, Lysosomal (S6TASE9ly), EC 3.1.6.4
   Water + Chondroitin Sulfate E (GalNac4,6Dis-Glca), Degradation Product 5 <-> Proton + Sulfate + Chondroitin Sulfate E (GalNac4,6Dis-Glca), Degradation Product 6  (lysosome)
   Genes: CTSA and GLB1 and GALNS and NEU1
   Evidence: PMID 11550799, 1755850, 1794986, 1953646, 2111707, 3143362, 39554, 7213753, 7575473, 8985184, 9020182, 9054950

21. Beta-N-Acetylhexosaminidase, Lysosomal (NACHEX9ly), EC 3.2.1.52
   Water + Chondroitin Sulfate E (GalNac4,6Dis-Glca), Degradation Product 6 -> N-Acetyl-D-Galactosamine + Chondroitin Sulfate E (GalNac4,6Dis-Glca), Degradation Product 7  (lysosome)
   Genes: (HEXA and HEXB) or HEXA or HEXB
   Evidence: PMID 10336991, 11707436, 12706724, 8993162

22. N-Acetylgalactosamine-6-Sulfatase, Lysosomal (S6TASE4ly), EC 3.1.6.4
   Water + Chondroitin Sulfate C (GalNac6S-Glca), Free Chain <-> Proton + Sulfate + Chondroitin Sulfate C (GalNac6S-Glca), Degradation Product 1  (lysosome)
   Genes: CTSA and GLB1 and GALNS and NEU1
   Evidence: PMID 11550799, 1755850, 1794986, 1953646, 2111707, 3143362, 39554, 7213753, 7575473, 8985184, 9020182, 9054950

23. Beta-N-Acetylhexosaminidase, Lysosomal (NACHEX4ly), EC 3.2.1.52
   Water + Chondroitin Sulfate C (GalNac6S-Glca), Degradation Product 1 -> N-Acetyl-D-Galactosamine + Chondroitin Sulfate C (GalNac6S-Glca), Degradation Product 2  (lysosome)
   Genes: HEXA or (HEXA and HEXB)
   Evidence: PMID 10336991, 11707436, 12706724, 8993162

24. Beta-Glucuronidase, Lysosomal (GLCAASE5ly), EC 3.2.1.31
   Water + Chondroitin Sulfate C (GalNac6S-Glca), Degradation Product 2 -> D-Glucuronate + Chondroitin Sulfate C (GalNac6S-Glca), Degradation Product 3  (lysosome)
   Genes: GUSB
   Evidence: PMID 3468507, 3924735, 3987656

25. Beta-N-Acetylhexosaminidase A, Lysosomal (NACHEXA4ly)
   2 Water + Chondroitin Sulfate C (GalNac6S-Glca), Degradation Product 3 -> Proton + N-Acetyl-D-Galactosamine + Sulfate + Chondroitin Sulfate C (GalNac6S-Glca), Degradation Product 5  (lysosome)
   Genes: HEXA or (HEXA and HEXB)
   Evidence: PMID 10336991, 11707436, 12706724, 8993162
   Note: Note that this reaction is specific to beta-N-acetylhexosaminidase A and cannot be catalyzed by beta-N-acetylhexosaminidase B (or presumably beta-N-acetylhexosaminidase S). This is also a lumped reaction, representing the cleavage of GalNAc4S or GalNAc6S and N-acetylgalactosamine 4-sulfatase or 6-sulfatase. NCD

26. Degradation of Proteoglycan Linkage Region, Lysosomal (LINKDEG3ly), EC 2.6.1.6
   4 Water + Chondroitin Sulfate C (GalNac6S-Glca), Degradation Product 5 -> Proton + Sulfate + 2 D-Galactose + D-Glucuronate + Aldehydo-D-Xylose  (lysosome)
   Evidence: PMID 8993162

27. N-Acetylgalactosamine-6-Sulfatase, Lysosomal (S6TASE5ly), EC 3.1.6.4
   Water + Chondroitin Sulfate C (GalNac6S-Glca), Degradation Product 3 <-> Proton + Sulfate + Chondroitin Sulfate C (GalNac6S-Glca), Degradation Product 4  (lysosome)
   Genes: CTSA and GLB1 and GALNS and NEU1
   Evidence: PMID 11550799, 1755850, 1794986, 1953646, 2111707, 3143362, 39554, 7213753, 7575473, 8985184, 9020182, 9054950

28. Beta-N-Acetylhexosaminidase, Lysosomal (NACHEX5ly), EC 3.2.1.52
   Water + Chondroitin Sulfate C (GalNac6S-Glca), Degradation Product 4 -> N-Acetyl-D-Galactosamine + Chondroitin Sulfate C (GalNac6S-Glca), Degradation Product 5  (lysosome)
   Genes: HEXA or (HEXA and HEXB)
   Evidence: PMID 10336991, 11707436, 12706724, 8993162

29. N-Acetylgalactosamine-6-Sulfatase, Lysosomal (S6TASE6ly), EC 3.1.6.4
   Water + Chondroitin Sulfate D (GlcNac6S-Glca2S), Free Chain <-> Proton + Sulfate + Chondroitin Sulfate D (GlcNac6S-Glca2S), Degradation Product 1  (lysosome)
   Genes: CTSA and GLB1 and GALNS and NEU1
   Evidence: PMID 11550799, 1755850, 1794986, 1953646, 2111707, 3143362, 39554, 7213753, 7575473, 8985184, 9020182, 9054950

30. Beta-N-Acetylhexosaminidase, Lysosomal (NACHEX6ly), EC 3.2.1.52
   Water + Chondroitin Sulfate D (GlcNac6S-Glca2S), Degradation Product 1 -> N-Acetyl-D-Galactosamine + Chondroitin Sulfate D (GlcNac6S-Glca2S), Degradation Product 2  (lysosome)
   Genes: (HEXA and HEXB) or HEXA or HEXB
   Evidence: PMID 10336991, 11707436, 12706724, 8993162

31. Glucuronate-2-Sulfatase, Lysosomal (S2TASE4ly), EC 3.1.6.18
   Water + Chondroitin Sulfate D (GlcNac6S-Glca2S), Degradation Product 2 -> Proton + Sulfate + Chondroitin Sulfate D (GlcNac6S-Glca2S), Degradation Product 3  (lysosome)
   Evidence: PMID 2497731, 4019466, 8993162

32. Beta-Glucuronidase, Lysosomal (GLCAASE6ly), EC 3.2.1.31
   Water + Chondroitin Sulfate D (GlcNac6S-Glca2S), Degradation Product 3 -> D-Glucuronate + Chondroitin Sulfate D (GlcNac6S-Glca2S), Degradation Product 4  (lysosome)
   Genes: GUSB
   Evidence: PMID 3468507, 3924735, 3987656

33. Beta-N-Acetylhexosaminidase A, Lysosomal (NACHEXA6ly)
   2 Water + Chondroitin Sulfate D (GlcNac6S-Glca2S), Degradation Product 4 -> Proton + N-Acetyl-D-Galactosamine + Sulfate + Chondroitin Sulfate D (GlcNac6S-Glca2S), Degradation Product 6  (lysosome)
   Genes: HEXA or (HEXA and HEXB)
   Evidence: PMID 10336991, 11707436, 12706724, 8993162
   Note: Note that this reaction is specific to beta-N-acetylhexosaminidase A and cannot be catalyzed by beta-N-acetylhexosaminidase B (or presumably beta-N-acetylhexosaminidase S). This is also a lumped reaction, representing the cleavage of GalNAc4S or GalNAc6S and N-acetylgalactosamine 4-sulfatase or 6-sulfatase. NCD

34. Glucuronate-2-Sulfatase, Lysosomal (S2TASE5ly), EC 3.1.6.18
   Water + Chondroitin Sulfate D (GlcNac6S-Glca2S), Degradation Product 6 -> Proton + Sulfate + Chondroitin Sulfate C (GalNac6S-Glca), Degradation Product 5  (lysosome)
   Evidence: PMID 2497731, 4019466, 8993162

35. N-Acetylgalactosamine-6-Sulfatase, Lysosomal (S6TASE7ly), EC 3.1.6.4
   Water + Chondroitin Sulfate D (GlcNac6S-Glca2S), Degradation Product 4 <-> Proton + Sulfate + Chondroitin Sulfate D (GlcNac6S-Glca2S), Degradation Product 5  (lysosome)
   Genes: CTSA and GLB1 and GALNS and NEU1
   Evidence: PMID 11550799, 1755850, 1794986, 1953646, 2111707, 3143362, 39554, 7213753, 7575473, 8985184, 9020182, 9054950

36. Beta-N-Acetylhexosaminidase, Lysosomal (NACHEX7ly), EC 3.2.1.52
   Water + Chondroitin Sulfate D (GlcNac6S-Glca2S), Degradation Product 5 -> N-Acetyl-D-Galactosamine + Chondroitin Sulfate D (GlcNac6S-Glca2S), Degradation Product 6  (lysosome)
   Genes: (HEXA and HEXB) or HEXA or HEXB
   Evidence: PMID 10336991, 11707436, 12706724, 8993162

37. Chondroitin Sulfate B Proteoglycan Protease, Lysosomal (Endosome) (CSBPASEly)
   Water + Chondroitin Sulfate B / Dermatan Sulfate (Idoa2S-GalNac4S) Proteoglycan -> Protein-Linked Serine Residue (Glycosaminoglycan Attachment Site) + Chondroitin Sulfate B / Dermatan Sulfate (Idoa2S-GalNac4S), Free Chain  (lysosome)
   Evidence: PMID 8993162
   Note: Note that this reaction occurs in the endosome during endocytosis, but has been compartmentalized as lysosomal. NCD

38. Beta-N-Acetylhexosaminidase A, Lysosomal (NACHEXA2ly)
   2 Water + Chondroitin Sulfate B / Dermatan Sulfate (Idoa2S-GalNac4S), Free Chain -> Proton + N-Acetyl-D-Galactosamine + Sulfate + Chondroitin Sulfate B / Dermatan Sulfate (Idoa2S-GalNac4S), Degradation Product 2  (lysosome)
   Genes: HEXA or (HEXA and HEXB)
   Evidence: PMID 10336991, 11707436, 12706724, 8993162
   Note: Note that this reaction is specific to beta-N-acetylhexosaminidase A and cannot be catalyzed by beta-N-acetylhexosaminidase B (or presumably beta-N-acetylhexosaminidase S). This is also a lumped reaction, representing the cleavage of GalNAc4S or GalNAc6S and N-acetylgalactosamine 4-sulfatase or 6-sulfatase. NCD

39. Chondroitin Sulfate C Proteoglycan Protease, Lysosomal (Endosome) (CSCPASEly)
   Water + Chondroitin Sulfate C (GalNac6S-Glca) Proteoglycan -> Protein-Linked Serine Residue (Glycosaminoglycan Attachment Site) + Chondroitin Sulfate C (GalNac6S-Glca), Free Chain  (lysosome)
   Evidence: PMID 8993162
   Note: Note that this reaction occurs in the endosome during endocytosis, but has been compartmentalized as lysosomal. NCD

40. Beta-N-Acetylhexosaminidase A, Lysosomal (NACHEXA3ly)
   2 Water + Chondroitin Sulfate C (GalNac6S-Glca), Free Chain -> Proton + N-Acetyl-D-Galactosamine + Sulfate + Chondroitin Sulfate C (GalNac6S-Glca), Degradation Product 2  (lysosome)
   Genes: HEXA or (HEXA and HEXB)
   Evidence: PMID 10336991, 11707436, 12706724, 8993162
   Note: Note that this reaction is specific to beta-N-acetylhexosaminidase A and cannot be catalyzed by beta-N-acetylhexosaminidase B (or presumably beta-N-acetylhexosaminidase S). This is also a lumped reaction, representing the cleavage of GalNAc4S or GalNAc6S and N-acetylgalactosamine 4-sulfatase or 6-sulfatase. NCD

41. Chondroitin Sulfate D Proteoglycan Protease, Lysosomal (Endosome) (CSDPASEly)
   Water + Chondroitin Sulfate D (GlcNac6S-Glca2S) Proteoglycan -> Protein-Linked Serine Residue (Glycosaminoglycan Attachment Site) + Chondroitin Sulfate D (GlcNac6S-Glca2S), Free Chain  (lysosome)
   Evidence: PMID 8993162
   Note: Note that this reaction occurs in the endosome during endocytosis, but has been compartmentalized as lysosomal. NCD

42. Beta-N-Acetylhexosaminidase A, Lysosomal (NACHEXA5ly)
   2 Water + Chondroitin Sulfate D (GlcNac6S-Glca2S), Free Chain -> Proton + N-Acetyl-D-Galactosamine + Sulfate + Chondroitin Sulfate D (GlcNac6S-Glca2S), Degradation Product 2  (lysosome)
   Genes: HEXA or (HEXA and HEXB)
   Evidence: PMID 10336991, 11707436, 12706724, 8993162
   Note: Note that this reaction is specific to beta-N-acetylhexosaminidase A and cannot be catalyzed by beta-N-acetylhexosaminidase B (or presumably beta-N-acetylhexosaminidase S). This is also a lumped reaction, representing the cleavage of GalNAc4S or GalNAc6S and N-acetylgalactosamine 4-sulfatase or 6-sulfatase. NCD

43. Chondroitin Sulfate E Proteoglycan Protease, Lysosomal (Endosome) (CSEPASEly)
   Water + Chondroitin Sulfate E (GalNac4,6Dis-Glca) Proteoglycan -> Protein-Linked Serine Residue (Glycosaminoglycan Attachment Site) + Chondroitin Sulfate E (GalNac4,6Dis-Glca), Free Chain  (lysosome)
   Evidence: PMID 8993162
   Note: Note that this reaction occurs in the endosome during endocytosis, but has been compartmentalized as lysosomal. NCD

44. Beta-N-Acetylhexosaminidase A, Lysosomal (NACHEXA7ly)
   3 Water + Chondroitin Sulfate E (GalNac4,6Dis-Glca), Free Chain -> 2 Proton + N-Acetyl-D-Galactosamine + 2 Sulfate + Chondroitin Sulfate E (GalNac4,6Dis-Glca), Degradation Product 3  (lysosome)
   Genes: HEXA or (HEXA and HEXB)
   Evidence: PMID 10336991, 11707436, 12706724, 8993162
   Note: Note that this reaction is specific to beta-N-acetylhexosaminidase A and cannot be catalyzed by beta-N-acetylhexosaminidase B (or presumably beta-N-acetylhexosaminidase S). This is also a lumped reaction, representing the cleavage of GalNAc4S or GalNAc6S and N-acetylgalactosamine 4-sulfatase or 6-sulfatase. NCD